Type: protein
Organism: Homo sapiens

Targets:
- [this protein] up-regulates the quantity of 3-hydroxyoctadecanoyl-CoA (small molecule) by chemical modification. PMID 31616255
- [this protein] down-regulates the quantity of palmitoyl-CoA (small molecule) by chemical modification. PMID 31616255

Regulator: ELOVL6
Identifier: Q9H5J4
Protein name: Very long chain fatty acid elongase 6